RHEA:53828: methylcytosine dioxygenase

Enzyme classification: EC 1.14.11.80, methylcytosine dioxygenase
Equation: a 5-hydroxymethyl-2'-deoxycytidine in DNA + 2-oxoglutarate + O2 = a 5-formyl-2'-deoxycytidine in DNA + succinate + CO2 + H2O
Left side:
- a 5-hydroxymethyl-2'-deoxycytidine in DNA: GENERIC:13315; reactive part 5-hydroxymethyldeoxycytidine 5'-phosphate residue (CHEBI:136731)
- 2-oxoglutarate [2-oxoglutarate(2−)]: CHEBI:16810; formula C5H4O5, charge -2; SMILES O=C([O-])CCC(=O)C(=O)[O-]
- O2 [dioxygen]: CHEBI:15379; formula O2, charge 0; SMILES O=O
Right side:
- a 5-formyl-2'-deoxycytidine in DNA: GENERIC:13656; reactive part 5-formyl dCMP residue (CHEBI:137731)
- succinate [succinate(2−)]: CHEBI:30031; formula C4H4O4, charge -2; SMILES O=C([O-])CCC(=O)[O-]
- CO2 [carbon dioxide]: CHEBI:16526; formula CO2, charge 0; SMILES O=C=O
- H2O [water]: CHEBI:15377; formula H2O, charge 0; SMILES O
Reaction SMILES (left to right): *O[C@H]1C[C@H](N2C=C(CO)C(N)=NC2=O)O[C@@H]1COP(*)(=O)[O-].O=C([O-])CCC(=O)C(=O)[O-].O=O>>*O[C@H]1C[C@H](N2C=C(C=O)C(N)=NC2=O)O[C@@H]1COP(*)(=O)[O-].O=C([O-])CCC(=O)[O-].O=C=O.[H]O[H]
Status: approved, chemically balanced.
Gene Ontology function: GO:0070579 DNA 5-methylcytosine dioxygenase activity
Cross-references: MetaCyc RXN-23269; KEGG R13108

Enzymes curated in Swiss-Prot (11 proteins, 6 organisms):
- Homo sapiens (Human): TET3, Methylcytosine dioxygenase TET3 (O43151; by similarity); TET2, Methylcytosine dioxygenase TET2 (Q6N021; experimental; PMID:24315485); TET1, Methylcytosine dioxygenase TET1 (Q8NFU7; curator inference; PMID:21778364)
- Mus musculus (Mouse): Tet1, Methylcytosine dioxygenase TET1 (Q3URK3; experimental; PMID:21778364); Tet2, Methylcytosine dioxygenase TET2 (Q4JK59; experimental; PMID:21778364, PMID:21817016); Tet3, Methylcytosine dioxygenase TET3 (Q8BG87; experimental; PMID:21778364, PMID:26774490)
- Naegleria gruberi (Amoeba): TET1, Tet-like dioxygenase 1 (D2W6T1; experimental; PMID:24390346, PMID:26323320)
- Drosophila melanogaster (Fruit fly): Tet, Methylcytosine dioxygenase TET (M9NEY8; curator inference; PMID:25936838)
- Xenopus laevis (African clawed frog): tet3-a, Methylcytosine dioxygenase tet3-A (A0A1L8GSA2; by similarity); tet3-b, Methylcytosine dioxygenase tet3-B (K9JHZ4; by similarity)
- Xenopus tropicalis (Western clawed frog) (Silurana tropicalis): tet3, Methylcytosine dioxygenase tet3 (A0JP82; by similarity)

Literature: PMID:21778364
